EC 1.3.1.109: butanoyl-CoA dehydrogenase complex (NAD+, ferredoxin) (BRENDA)
Reaction: butanoyl-CoA + 2 NAD+ + 2 reduced ferredoxin [iron-sulfur] cluster = (E)-but-2-enoyl-CoA + 2 NADH + 2 oxidized ferredoxin [iron-sulfur] cluster
Class: Oxidoreductases > Acting on the CH-CH group of donors > With NAD+ or NADP+ as acceptor
Synonyms: BCD, Bcd/electron-transfer flavoprotein complex, Bcd/EtfAB, BcdA-EtfBC, Bct/Etf complex, bifurcating butanoyl-CoA dehydrogenase, bifurcating butyryl coenzyme A dehydrogenase/electron-transferring flavoprotein complex, bifurcating butyryl-CoA dehydrogenase, butanoyl-CoA dehydrogenase (NAD+, ferredoxin), butanoyl-CoA dehydrogenase/Etf complex, butyryl coenzyme A dehydrogenase, butyryl-CoA dehydrogenase, butyryl-CoA dehydrogenase-EtfAB complex, butyryl-CoA dehydrogenase/electron transferring flavoprotein complex, butyryl-CoA dehydrogenase/Etf complex, butyryl-coenzyme A dehydrogenase-EtfAB complex, Etf-Bcd complex, Etf-butyryl-CoA dehydrogenase complex
MetaCyc pathways: 4-aminobutanoate degradation V; L-glutamate degradation V (via hydroxyglutarate); L-glutamate degradation VII (to butanoate); L-glutamate degradation XI (reductive Stickland reaction); L-lysine fermentation to acetate and butanoate; acetyl-CoA fermentation to butanoate; gallate degradation III (anaerobic); pyruvate fermentation to butanoate; pyruvate fermentation to butanol I; succinate fermentation to butanoate; superpathway of Clostridium acetobutylicum solventogenic fermentation

Protein in Clostridioides difficile: bcd2 (Q18AQ1), etfB3 (Q18AQ6), etfA3 (Q18AQ5) (Q18AQ1: Bcd2 protein, Q18AQ6: electron transfer flavoproteins subunit beta, Q18AQ5: electron transfer flavoprotein subunit alpha) [Aboulnaga 2013]; A0A125V4E7 (cf. 1.3.8.1) [Demmer 2017]
Natural substrates and products in Clostridioides difficile: (E)-but-2-enoyl-CoA + 2 NADH + 2 oxidized ferredoxin iron-sulfur cluster -> butanoyl-CoA + 2 NAD+ + 2 reduced ferredoxin iron-sulfur cluster [Aboulnaga 2013]; butanoyl-CoA + 2 NAD+ + 2 reduced ferredoxin [iron-sulfur] cluster -> (E)-but-2-enoyl-CoA + 2 NADH + 2 oxidized ferredoxin [iron-sulfur] cluster [Demmer 2017]
Substrates and products in Clostridioides difficile: (E)-but-2-enoyl-CoA + 2 NADH + oxidized ferredoxin iron-sulfur cluster -> butanoyl-CoA + 2 NAD+ + 2 reduced ferredoxin iron-sulfur cluster (the bifurcating butyryl-CoA dehydrogenase catalyzes the NADH-dependent reduction of ferredoxin coupled to the reduction of crotonyl-CoA also by NADH) [Aboulnaga 2013]; butanoyl-CoA + 2 NAD+ + 2 reduced ferredoxin iron-sulfur cluster -> (E)-but-2-enoyl-CoA + 2 NADH + 2 oxidized ferredoxin iron-sulfur cluster [Aboulnaga 2013]
Cofactors in Clostridioides difficile: FAD [Demmer 2017]; Ferredoxin [Demmer 2017]; NAD+ [Demmer 2017]
KM in Clostridioides difficile: 0.01 mM for butanoyl-CoA (pH 7.5, 22-25°C) [Aboulnaga 2013]
kcat in Clostridioides difficile: 2-8 s-1 for butanoyl-CoA (pH 7.5, 22-25°C) [Aboulnaga 2013]
kcat/KM in Clostridioides difficile: 2800 mM-1 s-1 for butanoyl-CoA (pH 7.5, 22-25°C) [Aboulnaga 2013]
Function in Clostridioides difficile: metabolism (bifurcating butyryl-CoA dehydrogenase affects the energy yield of butyrate fermentation in the clostridial metabolism) [Aboulnaga 2013]
Variants in Clostridioides difficile: D345A (the mutant shows reduced activity compared to the wild type enzyme) [Demmer 2017]; D345N (the mutant shows reduced activity compared to the wild type enzyme) [Demmer 2017]; E198Q (inactive) [Demmer 2017]
Subunits in Clostridioides difficile: trimer (the butanoyl-CoA dehydrogenase complex is composed of the dehydrogenase and two electron-transferring flavoprotein subunits) [Aboulnaga 2013]
pH optimum in Clostridioides difficile: 7.5 (assay at) [Aboulnaga 2013]
Temperature optimum in Clostridioides difficile: 23-25 °C (assay at) [Aboulnaga 2013]
Oxidation stability in Clostridioides difficile: oxygen-stable [Aboulnaga 2013]
Crystal structure in Clostridioides difficile: sitting drop vapor diffusion method, using 0.1 M calcium acetate, 14 % (w/v) PEG 400, 0.1 M MES, pH 6.5 [Demmer 2017]
Cloning in Clostridioides difficile: expression in Escherichia coli [Aboulnaga 2013]; expressed in Escherichia coli BL21(DE3) cells [Demmer 2017]
Purification in Clostridioides difficile: Strep tag II column chromatography and Superdex 200 gel filtration [Demmer 2017]
Names used in Clostridioides difficile: bifurcating butyryl coenzyme A dehydrogenase/electron-transferring flavoprotein complex [Aboulnaga 2013]; electron transferring flavoprotein/butyryl-CoA dehydrogenase [Demmer 2017]; EtfAB/Bcd [Demmer 2017]

Protein in Clostridium kluyveri: studied in [Li 2008, Wang 2010, Buckel 2013]
Natural substrates and products in Clostridium kluyveri: (E)-but-2-enoyl-CoA + 2 NADH + 2 oxidized ferredoxin iron-sulfur cluster -> butanoyl-CoA + 2 NAD+ + 2 reduced ferredoxin iron-sulfur cluster [Li 2008]; (E)-but-2-enoyl-CoA + NADH + oxidized ferredoxin [iron-sulfur] cluster -> butanoyl-CoA + NAD+ + reduced ferredoxin [iron-sulfur] cluster [Wang 2010, Buckel 2013]
Substrates and products in Clostridium kluyveri: (E)-but-2-enoyl-CoA + 2 NADH + 2 oxidized ferredoxin iron-sulfur cluster -> butanoyl-CoA + 2 NAD+ + 2 reduced ferredoxin iron-sulfur cluster (the enzyme couples the endergonic reduction of ferredoxin with NADH to the exergonic reduction of crotonyl-CoA to butanoyl-CoA) [Li 2008]
Cofactors in Clostridium kluyveri: NADH [Wang 2010]; FAD (contains four FAD molecules) [Buckel 2013]
Localisation in Clostridium kluyveri: cytoplasm [Li 2008, Wang 2010]
Subunits in Clostridium kluyveri: x * 41000 + x * 36000 + x * 28000, during purification the butanoyl-CoA dehydrogenase/Etf complex partially dissociated into its components, SDS-PAGE [Li 2008]; 4 * 41000 + 2 * 36000 + 2 * 28000, calculated from amino acid sequence [Buckel 2013]
Molecular weight in Clostridium kluyveri: 28000 Da (x * 41000 + x * 36000 + x * 28000, during purification the butanoyl-CoA dehydrogenase/Etf complex partially dissociated into its components, SDS-PAGE) [Li 2008]; 36000 Da (x * 41000 + x * 36000 + x * 28000, during purification the butanoyl-CoA dehydrogenase/Etf complex partially dissociated into its components, SDS-PAGE) [Li 2008]; 41000 Da (x * 41000 + x * 36000 + x * 28000, during purification the butanoyl-CoA dehydrogenase/Etf complex partially dissociated into its components, SDS-PAGE) [Li 2008]; 320000 Da (gel filtration) [Li 2008, Buckel 2013]; 28000 Da (4 * 41000 + 2 * 36000 + 2 * 28000, calculated from amino acid sequence) [Buckel 2013]; 36000 Da (4 * 41000 + 2 * 36000 + 2 * 28000, calculated from amino acid sequence) [Buckel 2013]; 41000 Da (4 * 41000 + 2 * 36000 + 2 * 28000, calculated from amino acid sequence) [Buckel 2013]
Stability in Clostridium kluyveri: FMN can not substitute for FAD in stabilizing the enzyme activity [Li 2008]
Storage in Clostridium kluyveri: 4°C, 2-3 days, in the presence of FAD and under anoxic conditions the butyryl-CoA dehydrogenase/Etf complex loses 50% of its activity [Li 2008]
Names used in Clostridium kluyveri: butyryl-CoA dehydrogenase/Etf complex [Li 2008]; butyryl-CoA dehydrogenase-EtfAB complex [Wang 2010]; butyryl-coenzyme A dehydrogenase-EtfAB complex [Wang 2010]; BcdA-EtfBC [Buckel 2013]; Bct/Etf complex [Buckel 2013]; butyryl-CoA dehydrogenase/electron transferring flavoprotein complex [Buckel 2013]; Etf-butyryl-CoA dehydrogenase complex [Buckel 2013]

Protein in Acidaminococcus fermentans: Acfer_0555 (D2RIQ2), Acfer_0556 (D2RIQ3), Acfer_1477 (D2RL84) (D2RIQ2: electron transfer flavoprotein beta-subunit, D2RIQ3: electron transfer flavoprotein alpha-subunit, D2RL84: acyl-CoA dehydrogenase domain protein) [Chowdhury 2013]
Natural substrates and products in Acidaminococcus fermentans: (E)-but-2-enoyl-CoA + 2 NADH + 2 oxidized ferredoxin iron-sulfur cluster -> butanoyl-CoA + 2 NAD+ + reduced ferredoxin iron-sulfur cluster (the energy-rich reduced ferredoxin contributes to the energy conservation of the organism either by regeneration of NADH via the H+/Na+-pumping ferredoxin-NAD+ reductase also (Rnf) or by reduction of protons to H2, which increases the substrate-level phosphorylation via the oxidative branch of the fermentation) [Chowdhury 2013]
Substrates and products in Acidaminococcus fermentans: (E)-but-2-enoyl-CoA + 2 NADH + 2 oxidized ferredoxin iron-sulfur cluster -> butanoyl-CoA + 2 NAD+ + 2 reduced ferredoxin iron-sulfur cluster (i.e. crotonyl-CoA. NADH reduces beta-FAD of electron transferring flavoprotein, which bifurcates one electron to butanoyl-CoA dehydrogenase via FAD and the other to ferredoxin. Electron transferring flavoprotein (EtfAf) contains one FAD (alpha-FAD) in subunit alpha and a second FAD (beta-FAD) in subunit beta. The distance between the two isoalloxazine rings is 18 A°. The EtfAf-NAD+ complex structure reveals beta-FAD as acceptor of the hydride of NADH. The formed beta-FADH- is considered as the bifurcating electron donor. As a result of a domain movement, alpha-FAD is able to approach beta-FADH- by about 4 A and to take up one electron yielding a stable anionic semiquinone, alpha-FAD-/*, which donates this electron further to the FAD of butanoyl-CoA dehydrogenase BcdAf after a second domain movement. The remaining nonstabilized neutral semiquinone, beta-FADH*, immediately reduces ferredoxin. This electron flow from beta-FADH* to ferredoxin is only accomplished if the thermodynamically more favorable electron transfer to alpha-FAD-*. is prevented. Therefore, after the first electron transfer to alpha-FAD, a rotation is postulated of domain II toward the FAD binding site of butanoyl-CoA dehydrogenase BcdAf (based on spectroscopic and structural data). This conformational change, concomitantly, also reduces the distance between alpha-FAD-* and FAD from butanoyl-CoA dehydrogenase from about 30 to about 10 A. Thus, alpha-FAD embedded into the weakly associated domain II serves as a shuttle between the electron-donating beta-FADH- and the electron-accepting FAD of butanoyl-CoA dehydrogenase. Repetition leads to reduction of crotonyl-CoA) [Chowdhury 2013]
Cofactors in Acidaminococcus fermentans: FAD (the electron transferring flavoprotein (EtfAf) contains one FAD (alpha-FAD) in subunit alpha and a second FAD (beta-FAD) in subunit beta. butanoyl-CoA dehydrogenase also contains FAD. beta-FAD of the the electron transferring flavoprotein is the acceptor of the hydride of NADH. The formed beta-FADH- is considered as the bifurcating electron donor. As a result of a domain movement, alpha-FAD is able to approach beta-FADH- by about 4 A and to takeup one electron yielding a stable anionic semiquinone, alpha-FAD-/* , which donates this electron further to the FAD of butanoyl-CoA dehydrogenase BcdAf after a second domain movement. The remaining nonstabilized neutral semiquinone, beta-FADH*, immediately reduces ferredoxin. This electron flow from beta-FADH* to ferredoxin is only accomplished if the thermodynamically more favorable electron transfer to alpha-FAD-*. is prevented. Therefore, after the first electron transfer to alpha-FAD, a rotation is postulated of domain II toward the FAD binding site of butanoyl-CoA dehydrogenase BcdAf (based on spectroscopic and structural data). This conformational change, concomitantly, also reduces the distance between alpha-FAD-* and FAD from butanoyl-CoA dehydrogenase from about 30 to about 10 A. Thus, alpha-FAD embedded into the weakly associated domain II serves as a shuttle between the electron-donating beta-FADH- and the electron-accepting FAD of butanoyl-CoA dehydrogenase. Repetition leads to reduction of crotonyl-CoA) [Chowdhury 2013]; NADH (no activity with NADPH) [Chowdhury 2013]
KM in Acidaminococcus fermentans: 0.012 mM for NADH (pH 7, temperature not specified in the publication) [Chowdhury 2013]
Function in Acidaminococcus fermentans: metabolism (the energy-rich reduced ferredoxin contributes to the energy conservation of the organism either by regeneration of NADH via the H+/Na+-pumping ferredoxin-NAD+ reductase also (Rnf) or by reduction of protons to H2, which increases the substrate-level phosphorylation via the oxidative branch of the fermentation) [Chowdhury 2013]
Subunits in Acidaminococcus fermentans: because electron transferring flavoprotein (EtfAf) and butanoyl-CoA dehydrogenase (BcdAf) are separated proteins in solution, a transient Bcd-Etf complex is sufficient to perform a bifurcation process. Electron transferring flavoprotein (EtfAf) is a heterodimer with a molecular mass of around 66 kDa (theoretically 37600 + 28400 Da). Butanoyl-CoA dehydrogenase (BcdAf) is homotetrameric flavoprotein (4 * 42000 Da) [Chowdhury 2013]
Molecular weight in Acidaminococcus fermentans: 42000 Da (because electron transferring flavoprotein (EtfAf) and butanoyl-CoA dehydrogenase (BcdAf) are separated proteins in solution, a transient Bcd-Etf complex is sufficient to perform a bifurcation process. Electron transferring flavoprotein (EtfAf) is a heterodimer with a molecular mass of around 66 kDa (theoretically 37600 + 28400 Da). Butanoyl-CoA dehydrogenase (BcdAf) is homotetrameric flavoprotein (4 * 42000 Da)) [Chowdhury 2013]
pH optimum in Acidaminococcus fermentans: 7 (assay at) [Chowdhury 2013]
Oxidation stability in Acidaminococcus fermentans: although EtfAf and BcdAf are stable under air, all the experiments are performed in an anaerobic chamber under an atmosphere of 95% N2 and 5% H2, since ferredoxin and the reduced forms of flavin are oxygen-sensitive [Chowdhury 2013]
Cloning in Acidaminococcus fermentans: expression of the electron transfer flavoprotein in Escherichia coli [Chowdhury 2013]
Names used in Acidaminococcus fermentans: bifurcating butyryl-CoA dehydrogenase [Chowdhury 2013]

Protein in Clostridium tetanomorphum: studied in [Buckel 2013]
Natural substrates and products in Clostridium tetanomorphum: (E)-but-2-enoyl-CoA + NADH + oxidized ferredoxin [iron-sulfur] cluster -> butanoyl-CoA + NAD+ + reduced ferredoxin [iron-sulfur] cluster [Buckel 2013]
Cofactors in Clostridium tetanomorphum: FAD (contains four FAD molecules) [Buckel 2013]
Subunits in Clostridium tetanomorphum: 8 * 40000 + 4 * 36000 + 4 * 28000, calculated from amino acid sequence [Buckel 2013]
Molecular weight in Clostridium tetanomorphum: 28000 Da (8 * 40000 + 4 * 36000 + 4 * 28000, calculated from amino acid sequence) [Buckel 2013]; 36000 Da (8 * 40000 + 4 * 36000 + 4 * 28000, calculated from amino acid sequence) [Buckel 2013]; 40000 Da (8 * 40000 + 4 * 36000 + 4 * 28000, calculated from amino acid sequence) [Buckel 2013]; 574000 Da (gel filtration) [Buckel 2013]
Names used in Clostridium tetanomorphum: BcdA-EtfBC [Buckel 2013]; Bct/Etf complex [Buckel 2013]; butyryl-CoA dehydrogenase/electron transferring flavoprotein complex [Buckel 2013]; Etf-butyryl-CoA dehydrogenase complex [Buckel 2013]

Protein in Syntrophomonas wolfei: studied in [Mueller 2009]
Natural substrates and products in Syntrophomonas wolfei: (E)-but-2-enoyl-CoA + NADH + oxidized ferredoxin [iron-sulfur] cluster -> butanoyl-CoA + NAD+ + reduced ferredoxin [iron-sulfur] cluster [Mueller 2009]
Names used in Syntrophomonas wolfei: BCD [Mueller 2009]; Bcd/electron-transfer flavoprotein complex [Mueller 2009]; Bcd/EtfAB [Mueller 2009]; butyryl coenzyme A dehydrogenase [Mueller 2009]; butyryl-CoA dehydrogenase [Mueller 2009]

Protein in Clostridioides difficile DSM 1296T: bcd2 (Q18AQ1), etfB3 (Q18AQ6), etfA3 (Q18AQ5) (Q18AQ1: Bcd2 protein, Q18AQ6: electron transfer flavoproteins subunit beta, Q18AQ5: electron transfer flavoprotein subunit alpha) [Aboulnaga 2013]
Natural substrates and products in Clostridioides difficile DSM 1296T: (E)-but-2-enoyl-CoA + 2 NADH + 2 oxidized ferredoxin iron-sulfur cluster -> butanoyl-CoA + 2 NAD+ + 2 reduced ferredoxin iron-sulfur cluster [Aboulnaga 2013]
Substrates and products in Clostridioides difficile DSM 1296T: (E)-but-2-enoyl-CoA + 2 NADH + oxidized ferredoxin iron-sulfur cluster -> butanoyl-CoA + 2 NAD+ + 2 reduced ferredoxin iron-sulfur cluster (the bifurcating butyryl-CoA dehydrogenase catalyzes the NADH-dependent reduction of ferredoxin coupled to the reduction of crotonyl-CoA also by NADH) [Aboulnaga 2013]; butanoyl-CoA + 2 NAD+ + 2 reduced ferredoxin iron-sulfur cluster -> (E)-but-2-enoyl-CoA + 2 NADH + 2 oxidized ferredoxin iron-sulfur cluster [Aboulnaga 2013]

Protein in Acidaminococcus fermentans DSM 20731: Acfer_0555 (D2RIQ2), Acfer_0556 (D2RIQ3), Acfer_1477 (D2RL84) (D2RIQ2: electron transfer flavoprotein beta-subunit, D2RIQ3: electron transfer flavoprotein alpha-subunit, D2RL84: acyl-CoA dehydrogenase domain protein) [Chowdhury 2013]
Natural substrates and products in Acidaminococcus fermentans DSM 20731: (E)-but-2-enoyl-CoA + 2 NADH + 2 oxidized ferredoxin iron-sulfur cluster -> butanoyl-CoA + 2 NAD+ + reduced ferredoxin iron-sulfur cluster (the energy-rich reduced ferredoxin contributes to the energy conservation of the organism either by regeneration of NADH via the H+/Na+-pumping ferredoxin-NAD+ reductase also (Rnf) or by reduction of protons to H2, which increases the substrate-level phosphorylation via the oxidative branch of the fermentation) [Chowdhury 2013]
Substrates and products in Acidaminococcus fermentans DSM 20731: (E)-but-2-enoyl-CoA + 2 NADH + 2 oxidized ferredoxin iron-sulfur cluster -> butanoyl-CoA + 2 NAD+ + 2 reduced ferredoxin iron-sulfur cluster (i.e. crotonyl-CoA. NADH reduces beta-FAD of electron transferring flavoprotein, which bifurcates one electron to butanoyl-CoA dehydrogenase via FAD and the other to ferredoxin. Electron transferring flavoprotein (EtfAf) contains one FAD (alpha-FAD) in subunit alpha and a second FAD (beta-FAD) in subunit beta. The distance between the two isoalloxazine rings is 18 A°. The EtfAf-NAD+ complex structure reveals beta-FAD as acceptor of the hydride of NADH. The formed beta-FADH- is considered as the bifurcating electron donor. As a result of a domain movement, alpha-FAD is able to approach beta-FADH- by about 4 A and to take up one electron yielding a stable anionic semiquinone, alpha-FAD-/*, which donates this electron further to the FAD of butanoyl-CoA dehydrogenase BcdAf after a second domain movement. The remaining nonstabilized neutral semiquinone, beta-FADH*, immediately reduces ferredoxin. This electron flow from beta-FADH* to ferredoxin is only accomplished if the thermodynamically more favorable electron transfer to alpha-FAD-*. is prevented. Therefore, after the first electron transfer to alpha-FAD, a rotation is postulated of domain II toward the FAD binding site of butanoyl-CoA dehydrogenase BcdAf (based on spectroscopic and structural data). This conformational change, concomitantly, also reduces the distance between alpha-FAD-* and FAD from butanoyl-CoA dehydrogenase from about 30 to about 10 A. Thus, alpha-FAD embedded into the weakly associated domain II serves as a shuttle between the electron-donating beta-FADH- and the electron-accepting FAD of butanoyl-CoA dehydrogenase. Repetition leads to reduction of crotonyl-CoA) [Chowdhury 2013]

Protein in Clostridium kluyveri DSM 555: studied in [Wang 2010]
Natural substrates and products in Clostridium kluyveri DSM 555: (E)-but-2-enoyl-CoA + NADH + oxidized ferredoxin [iron-sulfur] cluster -> butanoyl-CoA + NAD+ + reduced ferredoxin [iron-sulfur] cluster [Wang 2010]

Protein in Clostridium ljungdahlii: studied in [Berzin 2013]
Application in Clostridium ljungdahlii: synthesis (engineering of Clostridum sp. MT1962 by elimination of phosphotransacetylase and acetaldehyde dehydrogenase along with integration to chromosome synthetic thiolase, 3-hydroxybutyryl-CoA dehydrogenase, crotonase, butyryl-CoA dehydrogenase, butyraldehyde dehydrogenase, and NAD-dependent butanol dehydrogenase. Th resulting strain loses production of ethanol and acetate while initiated the production of 297 mM of n-butanol) [Berzin 2013]

Protein in Clostridioides difficile DSM 1296: A0A125V4E7 (cf. 1.3.8.1) [Demmer 2017]
Natural substrates and products in Clostridioides difficile DSM 1296: butanoyl-CoA + 2 NAD+ + 2 reduced ferredoxin [iron-sulfur] cluster -> (E)-but-2-enoyl-CoA + 2 NADH + 2 oxidized ferredoxin [iron-sulfur] cluster [Demmer 2017]

Protein in Clostridium ljungdahlii DSM 13528: studied in [Berzin 2013]

References:
[Li 2008] Li, F.; Hinderberger, J.; Seedorf, H.; Zhang, J.; Buckel, W.; Thauer, R.K. Coupled ferredoxin and crotonyl coenzyme A (CoA) reduction with NADH catalyzed by the butyryl-CoA dehydrogenase/Etf complex from Clostridium kluyveri (2008), J. Bacteriol., 190, 843-850.
[Aboulnaga 2013] Aboulnaga, e.l.-.H.; Pinkenburg, O.; Schiffels, J.; El-Refai, A.; Buckel, W.; Selmer, T. Effect of an Oxygen-Tolerant Bifurcating Butyryl Coenzyme A Dehydrogenase/Electron-Transferring Flavoprotein Complex from Clostridium difficile on Butyrate Production in Escherichia coli (2013), J. Bacteriol., 195, 3704-3713.
[Wang 2010] Wang, S.; Huang, H.; Moll, J.; Thauer, R.K. NADP+ reduction with reduced ferredoxin and NADP+ reduction with NADH are coupled via an electron-bifurcating enzyme complex in Clostridium kluyveri (2010), J. Bacteriol., 192, 5115-5123.
[Chowdhury 2013] Chowdhury, N.P.; Mowafy, A.M.; Demmer, J.K.; Upadhyay, V.; Koelzer, S.; Jayamani, E.; Kahnt, J.; Hornung, M.; Demmer, U.; Ermler, U.; Buckel, W. Studies on the mechanism of electron bifurcation catalyzed by electron transferring flavoprotein (Etf) and butyryl-CoA dehydrogenase (Bcd) of Acidaminococcus fermentans (2013), J. Biol. Chem., 289, 5145-5157.
[Buckel 2013] Buckel, W.; Thauer, R.K. Energy conservation via electron bifurcating ferredoxin reduction and proton/Na+ translocating ferredoxin oxidation (2013), Biochim. Biophys. Acta, 1827, 94-113.
[Mueller 2009] Mueller, N.; Schleheck, D.; Schink, B. Involvement of NADH:acceptor oxidoreductase and butyryl coenzyme A dehydrogenase in reversed electron transport during syntrophic butyrate oxidation by Syntrophomonas wolfei (2009), J. Bacteriol., 191, 6167-6177.
[Berzin 2013] Berzin, V.; Tyurin, M.; Kiriukhin, M. Selective n-Butanol production by Clostridium sp. MTButOH1365 during continuous synthesis gas fermentation due to expression of synthetic thiolase, 3-hydroxy butyryl-CoA dehydrogenase, crotonase, butyryl-CoA dehydrogenase, butyraldehyde dehydrogenase, and NAD-dependent butanol dehydrogenase (2013), Appl. Biochem. Biotechnol., 169, 950-959 .
[Demmer 2017] Demmer, J.K.; Pal Chowdhury, N.; Selmer, T.; Ermler, U.; Buckel, W. The semiquinone swing in the bifurcating electron transferring flavoprotein/butyryl-CoA dehydrogenase complex from Clostridium difficile (2017), Nat. Commun., 8, 1577 .